Pathway figure: An integrative overview of intracellular signaling pathways by the IL-1R, TLRs, NLRs, and CLRs upon an innate immune response to microbial infection or cell death
Paper: Cell Death-Associated Molecular-Pattern Molecules: Inflammatory Signaling and Control. Beatriz Sangiuliano, et al. Mediators Inflamm. 2014;2014:821043. PMC4130149, Figure 1
Automatic matches of the figure's words to Homo sapiens gene names (unchecked): TLR4, NLRP3, RIPK2, MYD88, SYK, IL16

Caption: An integrative overview of intracellular signaling pathways by the IL-1R, TLRs, NLRs, and CLRs upon an innate immune response to microbial infection or cell death. Upon binding of PAMPs, DAMPs, or cytokines (IL-1α or IL-1β) the recruitment and assembly of high oligomeric platforms containing one more subunits of receptors, adaptors, inhibitors, ubiquitin ligase, and an initiator caspases (caspase-1, -8, or -5) occur. Following phosphorylation, ubiquitination, and degradation, certain components of each platform and an inflammatory signaling pathway are triggered. TLR and IL-1R receptor platforms recruit and activate MyD88 protein via intracellular Toll/IL-1R homology (TIR) domain. TIR domain interacts with MyD88, TIRAP/Mal, or TRIF/TRAM, which are proteins sharing a similar TIR domain. These proteins interact with the death domain of serine/threonine kinase (IRAK) family and IRAKs, which in turn promote the phosphorylation and activation the interferon regulatory factors (IRF1, 3, 5, 7), leading to the production of type I interferons (IFN-α and -β) in a cell-type-specific manner. IRAKs also cause the phosphorylation and activation of TAK1/TAB2/3 which in turn promote the phosphorylation of the inhibitor of NF-κB (IKK subunits α, β and γ) and thereby NF-κB activation. The different (NOD)-like receptors (NLRs), for example, NLRP3, interact with specific PAMPs or DAMPs to gather an inflammasome platform, via the ASC adaptor, which recruits and activates caspase-1, which in turn cleaves and releases IL-1β and IL-18. Some myeloid C-type lectin receptors (CLRs), for example, Dectin-1 recruits Syk through a phosphotyrosine in the hemITAM motif. Syk induces the activation of the NALP3 inflammasome, leading to the processing of pro-IL-1β. See text for further details.
